Pathway: S-adenosyl-L-methionine biosynthesis
Organism: Actinidia chinensis var. chinensis (Chinese soft-hair kiwi)

Class: Amino-acid biosynthesis

Sub-pathway: S-adenosyl-L-methionine from L-methionine
Step 1 of 1: S-adenosylmethionine synthase 1, gene SAM1, UniProt P50301, EC 2.5.1.6
  L-methionine + ATP + H2O = S-adenosyl-L-methionine + phosphate + diphosphate [RHEA:21080]
  Cofactors: Mn(2+), Mg(2+), Co(2+), K(+)
  Location: Cytoplasm
  Evidence for the pathway: by similarity
Step 1 of 1: S-adenosylmethionine synthase 2, gene SAM2, UniProt P50302, EC 2.5.1.6
  L-methionine + ATP + H2O = S-adenosyl-L-methionine + phosphate + diphosphate [RHEA:21080]
  Cofactors: Mn(2+), Mg(2+), Co(2+), K(+)
  Location: Cytoplasm
  Evidence for the pathway: by similarity
Step 1 of 1: S-adenosylmethionine synthase 3, gene SAM3, UniProt P50303, EC 2.5.1.6
  L-methionine + ATP + H2O = S-adenosyl-L-methionine + phosphate + diphosphate [RHEA:21080]
  Cofactors: Mn(2+), Mg(2+), Co(2+), K(+)
  Location: Cytoplasm
  Function: Catalyzes the formation of S-adenosylmethionine from methionine and ATP. The reaction comprises two steps that are both catalyzed by the same enzyme: formation of S-adenosylmethionine (AdoMet) and triphosphate, and subsequent hydrolysis of the triphosphate.
  Evidence for the pathway: by similarity
